Target: NAA11
Organism: Homo sapiens
Identifier: Q9BSU3
Protein name: N-alpha-acetyltransferase 11

Regulation collected from pathway and interaction resources:
- Binding partners, no direction known: NAA15 [HINT, HPRD, SPIKE; PMID 16638120, 33961781]; NAA16 [HINT, HPRD; PMID 19480662, 33961781]

Intercellular roles and location: intracellular